Succinate dehydrogenase [ubiquinone] cytochrome b small subunit, mitochondrial (gene SDHD, UniProt Q95123, BMDBP00026)

Organism: Bos taurus
Type: enzyme
General function: Involved in heme binding
Specific function: Membrane-anchoring subunit of succinate dehydrogenase (SDH) that is involved in complex II of the mitochondrial electron transport chain and is responsible for transferring electrons from succinate to ubiquinone (coenzyme Q).

Associated metabolites
Iron; Heme